# Serine/threonine-protein kinase SBK1 (gene SBK1, UniProt Q52WX2, HMDBP09474, locus 16p11.2); also called SH3-binding kinase 1

Organism: Homo sapiens
Type: enzyme
EC: 2.7.11.1
Location: Cytoplasm
General function: Involved in protein kinase activity
Specific function: May be involved in signal-transduction pathways related to the control of brain development
Domains: Pkinase (PF00069)

## Associated metabolites
Adenosine triphosphate; ADP

## Gene Ontology
Function: protein binding; protein serine/threonine kinase activity; protein kinase activity; binding; atp binding; adenyl ribonucleotide binding; adenyl nucleotide binding; purine nucleoside binding; nucleoside binding; kinase activity; transferase activity, transferring phosphorus-containing groups; transferase activity; catalytic activity
Process: cellular metabolic process; phosphorus metabolic process; phosphate metabolic process; phosphorylation; metabolic process; protein amino acid phosphorylation

## References
PMID 17081983, PMID 17344846